A KEGG ortholog group

## Reactions catalysed
  Protein N(pi)-phospho-L-histidine + Ascorbate <=> Protein histidine + L-Ascorbate 6-phosphate (R07671)

## Pathways
  Ascorbate and aldarate metabolism (map00053)
  Metabolic pathways (map01100)
  Microbial metabolism in diverse environments (map01120)
  Phosphotransferase system (PTS) (map02060)

## Modules
  Ascorbate degradation, ascorbate => D-xylulose-5P (M00550)

## Functional classification
  KEGG Orthology (KO) > Brite Hierarchies > Protein families: signaling and cellular processes > Transporters
  Enzymes > 2. Transferases > 2.7  Transferring phosphorus-containing groups > 2.7.1  Phosphotransferases with an alcohol group as acceptor > 2.7.1.194  protein-Npi-phosphohistidine---L-ascorbate phosphotransferase
  Transporters > Phosphotransferase system (PTS) > Enzyme II > Ascorbate-specific II component

This ortholog is ascorbate PTS system EIIA or EIIAB component.
KEGG ortholog K02821
Symbol: ulaC, sgaA
EC: 2.7.1.194

## Genes in model organisms
  Escherichia coli K-12 MG1655: ulaC

## Cross-references
  COG: COG1762 COG3414
  GO: 0008982 0090585
  TC: 4.A.7.1

## References
  Zhang Z et al. The ascorbate transporter of Escherichia coli. J Bacteriol 185:2243-50 (2003) doi:10.1128/JB.185.7.2243-2250.2003
